# GSK-3 beta

Organism: Homo sapiens
Source: Phospho.ELM

Substrates and sites (24):
- APP (amyloid beta precursor protein): T743 HGVVEVDAAVTPEERHLSKMQ; PMID 8764598
- ATXN3 (ataxin 3): S256 EADLRRAIQLSMQGSSRNISQ; PMID 17434145
- CCND3 (cyclin D3): T283 SSSQGPSQTSTPTDVTAIHL; PMID 15326477, 15252116
- CCNE1 (cyclin E1): T395 RASPLPSGLLTPPQSGKKQSS; PMID 14536078
- CDKN1A (cyclin dependent kinase inhibitor 1A): T57 ERWNFDFVTETPLEGDFAWER; S114 GTAEEDHVDLSLSCTLVPRSG; PMID 11779850, 17283049
- DPYSL2 (dihydropyrimidinase like 2): T509 YDGPVCEVSVTPKTVTPASSA; T514 CEVSVTPKTVTPASSAKTSPA; S518 VTPKTVTPASSAKTSPAKQQA; PMID 15466863, 15652488
- ENSP00000343690: T623 YDGPVFDLTTTPKGGTPAGSA; T628 FDLTTTPKGGTPAGSARGSPT; S632 TTPKGGTPAGSARGSPTRPNP; PMID 15466863
- ESR1 (estrogen receptor 1): S102 NGLGGFPPLNSVSPSPLMLLH; S104 LGGFPPLNSVSPSPLMLLHPP; S106 GFPPLNSVSPSPLMLLHPPPQ; S118 LMLLHPPPQLSPFLQPHGQQV; PMID 16076840, 10949034
- GYS1 (glycogen synthase 1): S641 AQGYRYPRPASVPPSPSLSRH; S645 RYPRPASVPPSPSLSRHSSPH; S649 PASVPPSPSLSRHSSPHQSED; PMID 6772446
- HNRNPD (heterogeneous nuclear ribonucleoprotein D): S83 NEEDEGHSNSSPRHSEAATAQ; PMID 12819195
- MAPT (microtubule associated protein tau): T548 REPKKVAVVRTPPKSPSSAKS; S552 KVAVVRTPPKSPSSAKSRLQT; S575 VPMPDLKNVKSKIGSTENLKH; S579 DLKNVKSKIGSTENLKHQPGG; S713 TDHGAEIVYKSPVVSGDTSPR; S721 YKSPVVSGDTSPRHLSNVSST; PMID 9565682, 12714590
- MCL1 (MCL1 apoptosis regulator, BCL2 family member): S159 ESGNNTSTDGSLPSTPPPAEE; PMID 16543145
- MITF (melanocyte inducing transcription factor): S399 LEMQARAHGLSLIPSTGLCSP; PMID 10587587
- MUC1 (mucin 1, cell surface associated): S1227 RYVPPSSTDRSPYEKVSAGNG; PMID 9819408
- MYC (MYC proto-oncogene, bHLH transcription factor): T58 DIWKKFELLPTPPLSPSRRSG; PMID 14563837
- NACA (nascent polypeptide associated complex subunit alpha): T159 AVSNIQENTQTPTVQEESEEE; PMID 15005626
- NFKB1 (nuclear factor kappa B subunit 1): S903 SPVKTTSQAHSLPLSPASTRQ; S907 TTSQAHSLPLSPASTRQQIDE; PMID 12871932
- NIFK (nucleolar protein interacting with the FHA domain of MKI67): S230 TLDTPEKTVDSQGPTPVCTPT; T234 PEKTVDSQGPTPVCTPTFLER; PMID 16244663
- PPP1R2 (protein phosphatase 1 regulatory inhibitor subunit 2): T73 YGLMKIDEPSTPYHSMMGDDE; PMID 12761178
- PSEN1 (presenilin 1): S353 QRDSHLGPHRSTPESRAAVQE; S357 HLGPHRSTPESRAAVQELSSS; PMID 11104755
- PTEN (phosphatase and tensin homolog): S362 EEPSNPEASSSTSVTPDVSDN; T366 NPEASSSTSVTPDVSDNEPDH; PMID 16107342
- RAP1GAP (RAP1 GTPase activating protein): S525 SPPAGQKTPDSGHVSQEPKSE; PMID 14660640
- RELA (RELA proto-oncogene, NF-kB subunit): S468 TDPAVFTDLASVDNSEFQQLL; PMID 15465828
- SNAI1 (snail family transcriptional repressor 1): S104 EDSGKGSQPPSPPSPAPSSFS; S107 GKGSQPPSPPSPAPSSFSSTS; PMID 15647282
